Organism: Methylobacillus flagellatus (strain ATCC 51484 / DSM 6875 / VKM B-1610 / KT)

Sub-pathway: protoheme from protoporphyrin-IX
Step 1 of 1: Ferrochelatase, gene hemH (Mfla_0772), UniProt Q1H397, EC 4.98.1.1
  heme b + 2 H(+) = protoporphyrin IX + Fe(2+) [RHEA:22584]
  Location: Cytoplasm
  Function: Catalyzes the ferrous insertion into protoporphyrin IX.
  Evidence for the pathway: by sequence model

Pathway: protoheme biosynthesis (porphyrin-containing compound metabolism) in Methylobacillus flagellatus (strain ATCC 51484 / DSM 6875 / VKM B-1610 / KT).
